Other reactions (part 5 of 36)

ModelSEED model template for mycobacteria. Each reaction is followed by the functional roles that bring it into a model.

H+ + RHg <=> Hg2+ + Alkanes (rxn19139; gapfilling)
S-Alkyl-L-Cysteine-S-Oxides <=> Dehydroalanine + Alkyl-Sulfenates (rxn19143; gapfilling)
H2O + alpha-Amino acid ester <=> H+ + Alcohols + Alpha-Amino-Acids (rxn19145; gapfilling)
H2O => Maltopentaose (rxn19146; gapfilling)
H2O + alpha-L-Fucoside <=> L-Fucose + Alcohols (rxn19147; gapfilling)
1,2-Dihydrosantonin + NAD-P-OR-NOP <=> H+ + alpha-Santonin + NADH-P-OR-NOP (rxn19148; gapfilling)
H2O + H+ + Monocarboxylic-Acid-Amides <=> NH3 + Monocarboxylates (rxn19150; gapfilling)
H2O + Aliphatic-Amines + Cytochromes-C550-Ox <=> NH3 + 2 H+ + Aldehydes + Cytochromes-C550-Red (rxn19151; gapfilling)
S-Adenosyl-L-methionine + All-Amines <=> S-Adenosyl-homocysteine + a methylated tertiary amine (rxn19153; gapfilling)
H2O + O2 + Aliphatic-Amines <=> NH3 + H2O2 + Aldehydes (rxn19154; gapfilling)
H2O + N-Substituted-Aminoacyl-tRNA <=> N-Substituted-Amino-Acids + tRNA-Holder (rxn19162; gapfilling)
O2 + NH3 + Donor-H2 <=> H2O + Hydroxylamine + Acceptor (rxn19165; gapfilling)
O2 + 2 H+ + Anthranilyl-CoA + 2 NADH-P-OR-NOP <=> H2O + 2-Amino-5-oxo-cyclohex-1-enecarboxy-CoA + 2 NAD-P-OR-NOP (rxn19169; gapfilling)
NAD + D-Apiitol => NADH + H+ + D-APIOSE (rxn19171; gapfilling)
H2O + ANILIDE <=> Aniline + Carboxylates (rxn19184; gapfilling)
O2 + Aromatic-Primary-Alcohols <=> H2O2 + Aryl-Aldehyde (rxn19187; gapfilling)
H2O + O2 + 1-Naphthaldehyde => H2O2 + H+ + 1-Naphthoic acid (rxn19193; gapfilling)
H2O + Aryl-Dialkyl-Phosphate <=> Aryl-Alcohol + Dialkyl-phosphates (rxn19200; gapfilling)
H2O + Phenyl-Acetates <=> Acetate + H+ + Aryl-Alcohol (rxn19201; gapfilling)
H2O + Aryl-Sulfate <=> Sulfate + H+ + Aryl-Alcohol (rxn19203; gapfilling)
QVE => H+ + phenoxy radical VII (rxn19204; gapfilling)
H2O + H+ + CPD-576 <=> L-Aspartate + Carboxylates (rxn19212; gapfilling)
Choloyl-CoA + NAD-P-OR-NOP <=> H+ + 3-oxo-choloyl-CoA + NADH-P-OR-NOP (rxn19221; gapfilling)
Benzoin <=> 2 Benzaldehyde (rxn19226; gapfilling)
NAD + 3-Hydroxybenzyl alcohol <=> NADH + H+ + 3-Hydroxybenzaldehyde (rxn19227; gapfilling)
beta-Cyclopiazonate + Acceptor <=> alpha-Cyclopiazonate + Donor-H2 (rxn19228; gapfilling)
H2O + Beta-D-Glucuronides <=> Alcohols + GLUCURONATE (rxn19229; gapfilling)
H2O + Beta-L-arabinosides <=> Alcohols + L-ARABINOSE (rxn19230; gapfilling)
H2O + Beta-Lactams <=> CPD-8550 (rxn19231; gapfilling)
L-beta-Lysine <=> (3S,5S)-3,5-diaminocaproate (rxn19233; gapfilling)
H2O + H+ + Blasticidin S => NH3 + Deaminohydroxyblasticidin S (rxn19239; gapfilling)
NADH + O2 + H+ + BS => NAD + Catechol + Sulfite (rxn19243; gapfilling)
carnitine metabolism pre-cofactor <=> carnitine metabolism cofactor (rxn19248; gapfilling)
H2O + Phosphorylated-Caldesmon-Proteins <=> Phosphate + Caldesmon-Proteins (rxn19249; gapfilling)
H2O + Carboxylic-esters <=> Alcohols + Carboxylates (rxn19254; gapfilling)
H2O <=> L-2-AMINO-ACID (rxn19255; gapfilling)
S-Adenosyl-L-methionine + Catechols <=> S-Adenosyl-homocysteine + H+ + Guaiacols (rxn19265; gapfilling)
beta-Cellobiose + Acceptor <=> Cellobiose-1,5-lactone + Donor-H2 (rxn19278; gapfilling)
H2O + Protein-L-glutamine <=> NH3 + Protein-Glutamates (rxn19291; gapfilling)
H2O + Acylcholines <=> Choline + Carboxylates (rxn19303; gapfilling)
O2 + c-3-nonenal => 4-hydroperoxyoctadeca-t-2-nonenal (rxn19312; gapfilling)
2 CoA + NAD-P-OR-NOP <=> H+ + CoA-disulfide + NADH-P-OR-NOP (rxn19318; gapfilling)
alpha-Ribazole 5'-phosphate + Adenosylcobinamide-GDP <=> 2 H+ + GMP + adenosylcobalamin 5'-phosphate (rxn19319; gapfilling)
gamma-butyrobetaine + Acceptor <=> 4-(Trimethylammonio)but-2-enoate + Donor-H2 (rxn19328; gapfilling)
gamma-butyrobetainyl-CoA + Acceptor <=> crotonobetainyl-CoA + Donor-H2 (rxn19329; gapfilling)
H2O + Cyclic-2-3-Ribonucleoside-Monophosphates <=> H+ + 3-Prime-Ribonucleoside-Monophosphates (rxn19336; gapfilling)
L-Fuconate => H2O + 2-Dehydro-3-deoxy-D-fuconate (rxn19369; gapfilling)
NAD + D-Iditol <=> NADH + H+ + Sorbose (rxn19371; gapfilling)
H2O + D-Nopaline + Acceptor <=> 2-Oxoglutarate + L-Arginine + Donor-H2 (rxn19374; gapfilling)
H2O + Octopine + Acceptor <=> Pyruvate + L-Arginine + Donor-H2 (rxn19376; gapfilling)
deoxyribose-1-phosphate <=> DEOXY-RIBOSE-5P (rxn19378; gapfilling)
NAD + CPD-8548 <=> NADH + H+ + CPD-8549 (rxn19382; gapfilling)
Phosphate + Deoxyadenosine <=> Adenine + DEOXY-RIBOSE-1P (rxn19453; gapfilling)
H2O + Deoxynucleoside 3'-phosphate <=> Phosphate + Deoxy-Ribonucleosides (rxn19459; gapfilling)
DNA-Cyclobuta-Dipyrimidines <=> DNA-Adjacent-Pyrimidines (rxn19460; gapfilling)
ATP + Dep-HMG-CoA-reductase-NADPH-kinases <=> ADP + HMG-CoA-reductase-NADPH-kinases (rxn19464; gapfilling)
H2O2 + (3,4-dimethoxyphenyl)methanol => 2 H2O + Veratraldehyde (rxn19474; gapfilling)
ATP + CoA + Alpha-omega-dicarboxylates <=> PPi + AMP + H+ + Omega-carboxyacyl-CoAs (rxn19476; gapfilling)
NADPH + H+ + trans-delta2, cis-delta4-decadienoyl-CoA => NADP + (2E)-Decenoyl-CoA (rxn19478; gapfilling)
NAD + Reduced-Transferrins <=> NADH + H+ + Oxidized-Transferrins (rxn19479; gapfilling)
Inulobiose => H2O + bis-D-fructos 2',1:2,1'-dianhydride (rxn19480; gapfilling)
NADP + (+-)-5-[(tert-butylamino)-2'-hydroxypropoxy]-1,2,3,4-tetrahydro-1-naphthol <=> NADPH + H+ + (+-)-5-[(tert-butylamino)-2'-hydroxypropoxy]-3,4-dihydro-1(2H)-naphthalenone (rxn19486; gapfilling)
H2O + ala-gly-ala-gly <=> 2 L-alanylglycine (rxn19569; gapfilling)
Protein-Red-Disulfides <=> 2 H+ + Protein-Ox-Disulfides (rxn19573; gapfilling)
S-Adenosyl-L-methionine + DNA-Cytosines <=> S-Adenosyl-homocysteine + H+ + 5-Methylcytosine-DNA (rxn19631; gapfilling)
Nucleoside-Triphosphates <=> PPi (rxn19633; gapfilling)
ATP + (deoxynucleotides)(m) <=> PPi + AMP (rxn19634; gapfilling)
Inactive-lactyl-Coa-dehydratases <=> Lact-Coa (rxn19648; gapfilling)
H2O + Oligoglycosylglucosylceramide <=> Oligoglycosylglucose + Ceramides (rxn19649; gapfilling)
H2O + Polyphosphates <=> OLIGOPHOSPHATE (rxn19650; gapfilling)
CIS-DELTA3-ENOYL-COA <=> TRANS-D2-ENOYL-COA (rxn19654; gapfilling)
CoA + APO-ENTB + Apo-Aryl-Carrier-Proteins <=> Adenosine 3-5-bisphosphate + ENTB-CPLX + Holo-Aryl-Carrier-Proteins (rxn19670; gapfilling)
17alpha-Estradiol + NAD-P-OR-NOP <=> H+ + Estrone + NADH-P-OR-NOP (rxn19674; gapfilling)
Estradiol + NAD-P-OR-NOP <=> H+ + Estrone + NADH-P-OR-NOP (rxn19675; gapfilling)
O2 + Estradiol + Donor-H2 <=> H2O + 6beta-Hydroxyestradiol-17beta + Acceptor (rxn19679; gapfilling)
(R)-3-Hydroxydecanoyl-[acyl-carrier protein] <=> H2O + Trans-D2-decenoyl-ACPs (rxn19686; gapfilling)
H2O + Long-Chain-Acyl-Ethyl-Esters <=> H+ + Ethanol + Long-Chain-Fatty-Acids (rxn19695; gapfilling)
Molybdenum + 9 H2S + N2 + Homocitrate + 7 Fe+2 <=> NH3 + 6 H+ + Fe-Mo cofactor (rxn19698; gapfilling)
NAD + H+ + 2 Reduced-2Fe-2S-Ferredoxins <=> NADH + 2 Oxidized-2Fe-2S-Ferredoxins (rxn19700; gapfilling)
7 H+ + Nitrite + 6 Reduced-ferredoxins => 2 H2O + NH3 + 6 Oxidized-ferredoxins (rxn19701; gapfilling)
NADPH + O2 + H+ + Flavonoids <=> H2O + NADP + 3prime-Hydroxy-Flavonoids (rxn19707; gapfilling)
Formate + FERRICYTOCHROME-B1 <=> CO2 + FERROCYTOCHROME-B1 (rxn19716; gapfilling)
H2O + N-Formimino-L-glutamate <=> NH3 + N-formyl-L-glutamate (rxn19728; gapfilling)
H2O + N5-ACYL-L-ORNITHINE-ESTER <=> H+ + Alcohols + N5-ACYL-L-ORNITHINE (rxn19741; gapfilling)
GDP-6-deoxy-D-talose + NAD-P-OR-NOP <=> H+ + GDP-4-dehydro-D-rhamnose + NADH-P-OR-NOP (rxn19768; gapfilling)
NADP + Gulonate <=> NADPH + H+ + GLUCURONATE (rxn19821; gapfilling)
Glutaminyl-Peptides <=> NH3 + H+ + 5-OXOPROLYL-PEPTIDE (rxn19837; gapfilling)
H2O + S-ACYLGLUTATHIONE <=> GSH + Carboxylates (rxn19844; gapfilling)
H2O + Peptide-C-terminal-Glycines <=> Glycine + Peptides (rxn19847; gapfilling)
H2O + Glycerol-1-phosphate <=> Phosphate + Glycerol (rxn19850; gapfilling)
1-4-alpha-D-Glucan <=> Glycogens (rxn19859; gapfilling)
H2O + Glycogen-synthases-D <=> Phosphate + Glycogen-synthases-I (rxn19860; gapfilling)
H2O + Glycerophosphodiesters <=> H+ + Glycerol-3-phosphate + Alcohols (rxn19868; gapfilling)
GSH + RX <=> H+ + Halide + S-Substituted-Glutathione (rxn19876; gapfilling)
GSH + Dinitrochlorobenzene <=> H+ + Cl- + S-(2,4-Dinitrophenyl)glutathione (rxn19877; gapfilling)
H2O + Haloacetates <=> Glycolate + Halides (rxn19881; gapfilling)
H2O + 1-Haloalkanes <=> Halides + Primary-Alcohols (rxn19882; gapfilling)
ATP + D-Hamamelose => ADP + H+ + D-hamamelose 2'-phosphate (rxn19883; gapfilling)
ATP + D-Hexoses => ADP + H+ + D-Hexose 6-phosphate (rxn19890; gapfilling)
Cytochromes-c <=> Heme + Apocytochromes-c (rxn19899; gapfilling)
Hyaluronan <=> 4-Deoxy-beta-D-gluc-4-enuronosyl-(1,3)-N-acetyl-D-galactosamine (rxn19906; gapfilling)
H2O + NH3 + Acceptor <=> Hydroxylamine + Donor-H2 (rxn19915; gapfilling)
ATP + Hygromycin B => ADP + H+ + 7''-O-phosphohygromycin B (rxn19920; gapfilling)
O2 + 2 4-Imidazolone-5-propanoate + 2 Donor-H2 <=> 2 H+ + 2 Hydantoin-propionate + 2 Acceptor (rxn19923; gapfilling)
Imidazole lactate + NAD-P-OR-NOP <=> 2 H+ + Imidazole pyruvate + NADH-P-OR-NOP (rxn19925; gapfilling)
Indan-1-ol + NAD-P-OR-NOP <=> H+ + Indanone + NADH-P-OR-NOP (rxn19931; gapfilling)
S-Adenosyl-L-methionine + 2-methylpropanaloxime <=> S-Adenosyl-homocysteine + H+ + 2-Methylpropanal O-methyloxime (rxn19939; gapfilling)
S-Adenosyl-L-methionine + 4-Hydroxyisoflavones <=> S-Adenosyl-homocysteine + H+ + 4-Methoxyisoflavones (rxn19946; gapfilling)
L-Fuconate => H2O + 2-Dehydro-3-deoxy-L-fuconate (rxn20004; gapfilling)
L-Glycol + NAD-P-OR-NOP <=> H+ + 2-Hydroxycarbonyl compound + NADH-P-OR-NOP (rxn20007; gapfilling)
NADP + C11476 <=> NADPH + H+ + L-Xylono-1,4-lactone (rxn20018; gapfilling)
O2 + 4 Benzenediols <=> 2 H2O + 4 Benzosemiquinones (rxn20019; gapfilling)
2 Ferrileghemoglobin + NADH-P-OR-NOP <=> H+ + 2 Ferroleghemoglobin + NAD-P-OR-NOP (rxn20028; gapfilling)
NAD + 2,5-Dichloro-2,5-cyclohexadiene-1,4-diol => NADH + H+ + 2,5-DCHQ (rxn20042; gapfilling)
ATP + D-Lombricine <=> ADP + H+ + N-Phospholombricine (rxn20049; gapfilling)
H2O + Protein-Amino-Acids <=> Basic-Amino-Acids + Peptides (rxn20061; gapfilling)
beta-L-lyxopyranose <=> L-Lyxulose (rxn20066; gapfilling)
3-Oxoadipate + NAD-P-OR-NOP <=> H+ + Maleylacetate + NADH-P-OR-NOP (rxn20159; gapfilling)
Mandelonitrile <=> HCN + Benzaldehyde (rxn20170; gapfilling)
H2O2 + 2 Mn2+ + 2 H+ <=> 2 H2O + 2 Manganese(3+) (rxn20171; gapfilling)
H2O + D-mannitol, 1-(dihydrogenphosphate) <=> Phosphate + D-Mannitol (rxn20172; gapfilling)
NAD + D-Mannonate <=> NADH + H+ + FRUCTURONATE (rxn20178; gapfilling)
NADP + D-mannitol, 1-(dihydrogenphosphate) <=> NADPH + H+ + D-mannose-6-phosphate (rxn20179; gapfilling)
NAD + D-mannitol, 1-(dihydrogenphosphate) <=> NADH + H+ + beta-D-Fructose 6-phosphate (rxn20181; gapfilling)
D-Mannonate + NAD-P-OR-NOP <=> H+ + D-Mannuronate + NADH-P-OR-NOP (rxn20182; gapfilling)
(S)-3-Hydroxy-2-methylpropionyl-CoA <=> H2O + Methacrylyl-CoA (rxn20198; gapfilling)
2-Chloroethanol + Acceptor <=> 2-Chloroethanal + Donor-H2 (rxn20211; gapfilling)
S-Adenosyl-L-methionine + G5-pppR-mRNAs <=> S-Adenosyl-homocysteine + m7G5-pppR-mRNAs (rxn20212; gapfilling)
CPD-270 <=> CPD-1109 (rxn20231; gapfilling)
H2O + O2 + N-Methyl-L-Amino-Acids <=> H2O2 + Formaldehyde + L-Amino-Acids (rxn20236; gapfilling)
H2O + NAD-P-OR-NOP <=> Nicotinamide + ADPribose (rxn20264; gapfilling)
NADPH + 2 Oxidized-cytochromes-c2 <=> NADP + H+ + 2 Reduced-cytochromes-c2 (rxn20265; gapfilling)
NADPH + H+ + Oxidized-hemoproteins <=> NADP + Reduced-hemoproteins (rxn20266; gapfilling)
NADPH + H+ + Acceptor <=> NADP + Donor-H2 (rxn20268; gapfilling)
H+ + Aliphatic-Amides <=> H2O + Nitriles (rxn20284; gapfilling)
H2O + NH4OH + 3 NAD-P-OR-NOP <=> 4 H+ + Nitrite + 3 NADH-P-OR-NOP (rxn20287; gapfilling)
c-3-nonenal <=> (E)-2-nonen-1-al (rxn20290; gapfilling)
H2O + Nucleoside-Triphosphates <=> Phosphate + H+ + Nucleoside-Diphosphates (rxn20465; gapfilling)
H2O + Nucleotides <=> Phosphate + Nucleosides (rxn20466; gapfilling)
H2O + DICARBOXYLIC-ACID-MONOAMIDES <=> NH3 + dicarboxylate (rxn20492; gapfilling)
H+ + D-Pantothenoyl-L-cysteine => CO2 + Pantetheine (rxn20504; gapfilling)
O2 + PEPTIDE-TRYPTOPHAN <=> PEPTIDE-FORMYLKYNURENINE (rxn20512; gapfilling)
H2O + Protein-L-glutamine <=> NH3 + alpha-N-Peptidyl-LGlutamate (rxn20513; gapfilling)
H2O + Prot-Glycinamides <=> 2-aminoacetamide + Peptides (rxn20514; gapfilling)
peptidylamidoglycolate <=> Glyoxalate + H+ + Peptidyl amide (rxn20515; gapfilling)
AminoAcyl-tRNAs + Peptidyl-tRNAs <=> Peptidyl-AminoAcyl-tRNAs + tRNA-Holder (rxn20518; gapfilling)
NAD + Perillyl-Alcohols <=> NADH + H+ + Perillaldehyde (rxn20519; gapfilling)
H2O2 + Phenolic-Donors <=> 2 H2O + 2 Phenoxyl-rad-of-phenolic-donors (rxn20520; gapfilling)
(2S,3S)-2-amino-3-hydroxy-3-phenylpropanoate <=> Glycine + Benzaldehyde (rxn20540; gapfilling)
NADH + O2 + H+ + 1-ACYL-2-OLEOYL-SN-GLYCERO-3-PHOSPHOCHOL <=> H2O + NAD + 1-ACYL-2-S-12-HYDROXYOLEOYL-SN-GLYCE (rxn20575; gapfilling)
NAD + 1-ACYL-2-OLEOYL-SN-GLYCERO-3-PHOSPHOCHOL <=> NADH + H+ + 1-ACYL-2-LINOLEOYL-SN-GLYCERO-3-PHOSPHOC (rxn20576; gapfilling)
Phosphate + Purine-Ribonucleosides <=> H+ + Ribose 1-phosphate + Purine-Bases (rxn20597; gapfilling)
H2O + 3-Phosphopolynucleotides <=> Phosphate + Polynucleotide-Holder (rxn20601; gapfilling)
ATP + 5-Dephospho-DNA <=> ADP + H+ + 5-Phospho-DNA (rxn20602; gapfilling)
O2 + POLYVINYL-ALCOHOL <=> H2O2 + 2 H+ + Oxidized-Polyvinyl-Alcohol (rxn20605; gapfilling)
NADH + H+ + D-Proline => NAD + 5-Aminopentanoate (rxn20606; gapfilling)
H2O + (R)-Prunasin => beta-D-Glucose + MANDELONITRILE (rxn20628; gapfilling)
Phosphate + Serines => H2O + Phosphoserines (rxn20629; gapfilling)
DNA-46-Diamino-5-Formamidopyrimidine <=> H2O + DNA-Adenines (rxn20635; gapfilling)
H2O + Purine-Ribonucleosides <=> H+ + Purine-Bases + RIBOSE (rxn20636; gapfilling)
H2O + Pyrazinamide => NH3 + Pyrazinoic acid (rxn20640; gapfilling)
Pyridoxol + Acceptor <=> Isopyridoxal + Donor-H2 (rxn20641; gapfilling)
Phosphate + Pyrimidine-Nucleosides <=> Ribose 1-phosphate + Pyrimidine-Bases (rxn20642; gapfilling)
H2O + pyruvatekinasephosphate <=> Phosphate + Pyruvate-Kinases (rxn20654; gapfilling)
Base Q + Guanine34-in-tRNA-with-GUN-anticodon <=> Guanine + tRNAs-with-queuosine (rxn20660; gapfilling)
H2O + 4-Methylene-2-oxoglutarate <=> CPD-187 (rxn20664; gapfilling)
GSH + APS <=> AMP + H+ + glutathione-sulfite (rxn20666; gapfilling)
S-Sulfanylglutathione + Oxidized-ferredoxins => glutathione-sulfite + Reduced-ferredoxins (rxn20667; gapfilling)
H2O + (R)-Nicotine + Acceptor <=> (R)-6-Hydroxynicotine + Donor-H2 (rxn20669; gapfilling)
H2O + 6-Hydroxypseudooxynicotine + Acceptor <=> 2,6-Dihydroxypseudooxynicotine + Donor-H2 (rxn20670; gapfilling)
NADPH + H+ + Nitroglycerin <=> NADP + Nitrite + 1,2,3-propanetriol 1,3-dinitrate (rxn20678; gapfilling)
NADPH + H+ + Nitroglycerin <=> NADP + Nitrite + 1,2,3-propanetriol 1,2-dinitrate (rxn20680; gapfilling)
ATP + CoA + Phenylpropanoate => PPi + AMP + 3-phenylpropionyl-CoA (rxn20688; gapfilling)
H+ + L-Sorbose 1P + NADH-P-OR-NOP <=> D-glucitol 6-phosphate + NAD-P-OR-NOP (rxn20698; gapfilling)
H2O + ATP + CoA + Hexahydrobenzoic acid => 2 Phosphate + AMP + H+ + Cyclohexane-1-carboxyl-CoA (rxn20702; gapfilling)
NADPH + Nitroaromatic-Ox-Compounds <=> NADP + Nitroaromatic-Red-Compounds (rxn20704; gapfilling)
O2 + 2,3,5-Trihydroxytoluene => H+ + 2,4,6-trioxoheptanoate (rxn20706; gapfilling)
NADH + O2 + H+ + Resorcin => H2O + NAD + Hydroxyquinol (rxn20708; gapfilling)
E-pyridine-3-aldoxime => H2O + 3-cyanopyridine (rxn20709; gapfilling)
NADH + O2 + H+ + 4-Nitrotoluene => H2O + NAD + 4-nitrobenzyl alcohol (rxn20711; gapfilling)
NADH + O2 + H+ + 2-adamantanone <=> H2O + NAD + 5-hydroxyadamantan-2-one (rxn20720; gapfilling)
NADH + O2 + H+ + 2-adamantanone <=> H2O + NAD + 4-oxahomoadamantan-5-one (rxn20722; gapfilling)
Arsonoacetate + Donor-H2 <=> Acetate + Arsenite + Acceptor (rxn20724; gapfilling)
O2 + 2 H+ + Atrazine => H2O + Acetaldehyde + Deethylatrazine (rxn20725; gapfilling)
O2 + 2 H+ + Atrazine => H2O + Acetone + Deisopropylatrazine (rxn20726; gapfilling)
H2O + NH3 + N-Isopropylammelide => CO2 + 7 H+ + Deisopropylhydroxyatrazine (rxn20728; gapfilling)
H+ + Tetrachloromethane <=> Cl- + Chloroform (rxn20734; gapfilling)
5-Oxo-1,2-campholide <=> H+ + 2-Oxo-delta3-4,5,5-trimethylcyclopentenylacetate (rxn20740; gapfilling)
5-hydroxy-3,4,4-trimethyl-delta2-pimelyl-CoA-delta-lactone <=> H+ + delta2,5-3,4,4-trimethylpimelyl-CoA (rxn20743; gapfilling)
NADH + O2 + H+ + Dibenzo-p-dioxin => NAD + 4,4a-dihydroxy-dihydro-dibenzo-p-dioxin (rxn20765; gapfilling)
H2O + 2-Hydroxy-6-oxo-6-(2-hydroxyphenyl)-hexa-2,4-dienoate => H+ + SALC + 2-keto-4-pentenoate (rxn20768; gapfilling)
H2O + Retinol palmitate <=> H+ + Palmitate + Retinols (rxn20776; gapfilling)
Ribitol 5-phosphate + NAD-P-OR-NOP <=> H+ + D-Ribulose5-phosphate + NADH-P-OR-NOP (rxn20778; gapfilling)
H2O + Pyrimidine-Nucleosides <=> Pyrimidine-Bases + RIBOSE (rxn20786; gapfilling)
ATP + Ribuloses <=> ADP + H+ + Ribulose-phosphates (rxn20787; gapfilling)
ATP + 3-Prime-Phosphate-Terminated-RNAs <=> PPi + AMP + Cyclic-Phosphate-Terminated-RNAs (rxn20789; gapfilling)
ATP + DNA-directed-RNA-polymerases <=> ADP + Phospho-DNA-directed-RNA-polymerases (rxn20791; gapfilling)
S-Adenosyl-L-methionine + Ribonuc-tri-P-reductases-inactive <=> L-Methionine + 5'-Deoxyadenosine + Ribonuc-tri-P-reductases-active (rxn20792; gapfilling)
NAD + H+ + 2 Reduced-Rubredoxins <=> NADH + 2 Oxidized-Rubredoxins (rxn20793; gapfilling)
H+ + NAD-P-OR-NOP + 2 Reduced-Rubredoxins <=> NADH-P-OR-NOP + 2 Oxidized-Rubredoxins (rxn20794; gapfilling)
7,8-H2pterin-6-ylmethyl-l-(4-aminophenyl)-1-deoxy-D-ribitol 5'-phosphate => 3 H+ + 7,8-H2pterin-6-yl-methyl-4-(beta-D-ribofuranosyl)aminobenzene 5'-phosphate (rxn20801; gapfilling)
H2O + 7,8-H2pterin-6-ylmethyl-l-(4-aminophenyl)-1-deoxy-D-ribitol 5'-phosphate => Phosphate + 7,8-H2pterin-6-ylmethyl-l-(4-aminophenyl)-1-deoxy-D-ribitol (rxn20802; gapfilling)
4-5-dihydroxy-2-3-pentanedione <=> (2R,4S)-2-methyl-2,4-dihydroxydihydrofuran-3-one (rxn20806; gapfilling)
H2O + (2R,4S)-2-methyl-2,4-dihydroxydihydrofuran-3-one <=> (2R,4S)-2-methyl-2,3,3,4-tetrahydroxytetrahydrofuran (rxn20808; gapfilling)
(2S,4S)-2-methyl-2,3,3,4-tetrahydroxytetrahydrofuran => H2O + (2S,4S)-2-methyl-2,4-dihydroxydihydrofuran-3-one (rxn20809; gapfilling)
(2S,4S)-2-methyl-2,3,3,4-tetrahydroxytetrahydrofuran + tetrahydroxoborate => 2 H2O + AI-2 (rxn20810; gapfilling)
ATP + Hygromycin B => ADP + H+ + 4-O-phosphohygromycin (rxn20817; gapfilling)
H2O + NAD + 2-Amino-3,7-dideoxy-D-threo-hept-6-ulosonic acid <=> NADH + NH3 + H+ + 5-Dehydroquinate (rxn20818; gapfilling)
2,5-diamino-6-ribitylamino-4(3H)-pyrimidinone 5'-phosphate + NAD-P-OR-NOP <=> H+ + 2,5-Diamino-6-(5'-phosphoribosylamino)-4-pyrimidineone + NADH-P-OR-NOP (rxn20829; gapfilling)
NADH + O2 + 2 H+ + 5-methylsalicylate => H2O + NAD + CO2 + 4-Methylcatechol (rxn20843; gapfilling)
NADH + O2 + H+ + 2,4-Dichlorotoluene => NAD + 2,4-dichlorotoluene dihydrodiol (rxn20848; gapfilling)
NADH + O2 + H+ + 2,5-dichlorotoluene => NAD + 2,5-dichlorotoluene dihydrodiol (rxn20849; gapfilling)
NADH + O2 + H+ + 3,4-dichlorotoluene => NAD + 3,4-dichloro-6-methyl-cis-1,2-dihydro-1,2-dihydroxycyclohexa-3,5-diene (rxn20850; gapfilling)
H2O + 2-chloro-3-methyl-dienelactone => H+ + 2-chloro-3-methyl-maleylacetate (rxn20860; gapfilling)
H+ + 2,5-dichloro-3-methyl-muconate <=> 2,5-dichloro-4-methyl-muconolactone (rxn20861; gapfilling)
2,5-DCP + Donor-H2 <=> Cl- + 3-Chlorophenol + Acceptor (rxn20862; gapfilling)
3-chloro-4-hydroxyphenylacetate + Donor-H2 <=> H+ + Cl- + 4-Hydroxyphenylacetate + Acceptor (rxn20863; gapfilling)
2,6-Dichlorophenol + Donor-H2 <=> Cl- + 2-Chlorophenol + Acceptor (rxn20865; gapfilling)
2,3-DCP + Donor-H2 <=> H+ + Cl- + 3-Chlorophenol + Acceptor (rxn20866; gapfilling)
2,4-Dichlorophenol + Donor-H2 <=> H+ + Cl- + p-Chlorophenol + Acceptor (rxn20867; gapfilling)
O2 + 3-chloro-5-fluorocatechol <=> 2 H+ + 2-chloro-4-fluoromuconate (rxn20868; gapfilling)
O2 + 3-chloro-6-fluorocatechol <=> 2 H+ + 4-chloro-2-fluoromuconate (rxn20869; gapfilling)
O2 + 5-chloro-3-fluorocatechol <=> 2 H+ + 4-chloro-2-fluoromuconate (rxn20870; gapfilling)
NADP + CoA + Very-Long-Chain-Aldehydes <=> NADPH + H+ + VERY-LONG-CHAIN-FATTY-ACYL-COA (rxn20882; gapfilling)
Very-Long-Chain-Aldehydes <=> CO + Alkanes (rxn20889; gapfilling)
O2 + 3,4-dichlorobenzoate + Donor-H2 <=> Acceptor + 3,4-dichlorobenzoate-cis-4,5-diol (rxn20901; gapfilling)
NADH + O2 + H+ + 2-Fluorobenzoate <=> NAD + CO2 + Catechol + F- (rxn20916; gapfilling)
NADH + O2 + H+ + 2-bromobenzoate <=> NAD + CO2 + Catechol + HBr (rxn20917; gapfilling)
NADH + O2 + H+ + 2-iodobenzoate <=> NAD + CO2 + Catechol + I- (rxn20918; gapfilling)
H2O + O2 + 1,5,9,13-tetraazatridecane => H2O2 + 3-Aminopropanal + Bis(3-aminopropyl)amine (rxn20936; gapfilling)
T0AM => T3 (rxn20972; gapfilling)
O2 + Methoxyneurosporene + Donor-H2 <=> 2 H2O + Spheroidene + Acceptor (rxn21021; gapfilling)
CoA + Apo-AsbD-Proteins <=> Adenosine 3-5-bisphosphate + H+ + Holo-AsbD-Proteins (rxn21032; gapfilling)
CPD-11512 <=> CPD-10359 (rxn21050; gapfilling)
OPC8-3-hydroxyacyl-CoA <=> H2O + OPC8-trans-2-enoyl-CoA (rxn21060; gapfilling)
NAD + OPC8-3-hydroxyacyl-CoA <=> NADH + H+ + OPC8-3-ketoacyl-CoA (rxn21061; gapfilling)
NAD + OPC6-3-hydroxyacyl-CoA <=> NADH + H+ + OPC6-3-ketoacyl-CoA (rxn21065; gapfilling)
NAD + OPC4-3-hydroxyacyl-CoA <=> NADH + H+ + OPC4-3-ketoacyl-CoA (rxn21066; gapfilling)
OPC6-3-hydroxyacyl-CoA <=> H2O + OPC6-trans-2-enoyl-CoA (rxn21067; gapfilling)
OPC4-3-hydroxyacyl-CoA <=> H2O + OPC4-trans-2-enoyl-CoA (rxn21068; gapfilling)
2-Aminomuconate semialdehyde => H2O + H+ + Picolinic acid (rxn21080; gapfilling)
5 H+ + 6 Malonyl-CoA => H2O + 6 CoA + 6 CO2 + hexaketide pyrone (rxn21081; gapfilling)
aloenin => hexaketide pyrone + D-Glucose (rxn21084; gapfilling)
6 H+ + 7 Malonyl-CoA => H2O + 7 CoA + 7 CO2 + heptaketide pyrone (rxn21088; gapfilling)
7 H+ + 8 Malonyl-CoA => H2O + 8 CoA + 8 CO2 + SEK4 (rxn21089; gapfilling)
7 H+ + 8 Malonyl-CoA => H2O + 8 CoA + 8 CO2 + SEK4b (rxn21090; gapfilling)
NADPH + H+ + HMF <=> NADP + 2,5-Di(hydroxymethyl)furan (rxn21093; gapfilling)
O2 + H+ + NADH-P-OR-NOP <=> H2O2 + NAD-P-OR-NOP (rxn21096; gapfilling)
Chrysarobin => SEK4 (rxn21098; gapfilling)
Chrysarobin => SEK4b (rxn21100; gapfilling)
Chrysarobin => Aloin (rxn21101; gapfilling)
Phosphate + beta-D-Galactosyl-(1->4)-L-rhamnose => D-Galactose 1-phosphate + L-Rhamnose (rxn21102; gapfilling)
H2O + CPD-11620 => NH3 + L-Pipecolate (rxn21104; gapfilling)
H2O + CPD-11633 => NH3 + (R)-Piperazine-2-carboxylic acid (rxn21105; gapfilling)
(6-4) photoproduct (in DNA) <=> DNA-Adjacent-Pyrimidines (rxn21110; gapfilling)
H2O + Gentiobiose => 2 beta-D-Glucose (rxn21111; gapfilling)
NADH + H+ + 5-Hydroxyindoleacetaldehyde <=> NAD + 1H-indole-3-ethanol, 5-hydroxy- (rxn21117; gapfilling)
Factor-VIIIa <=> Peptides (rxn21126; gapfilling)
Protein-C <=> Activated-Protein-C (rxn21127; gapfilling)
2-Phosphinomethylmalate <=> phosphinomethylisomalate (rxn21143; gapfilling)
Hydroxymethylphosphonate + Donor-H2 <=> 5 H+ + Formylphosphonate + Acceptor (rxn21148; gapfilling)
4',4-dihydroxy-2-methoxychalcone => 2'-O-Methyllicodione (rxn21155; gapfilling)
Camptothecin => Strictosamide (rxn21166; gapfilling)
NADH + H+ + 3-methoxy-4-hydroxyphenylpyruvate <=> NAD + 3-methoxy-4-hydroxyphenyllactate (rxn21170; gapfilling)
S-Adenosyl-L-methionine + Demethylmenaquinones <=> S-Adenosyl-homocysteine + H+ + Menaquinones (rxn21179; gapfilling)
H2O + 4-Carboxy-2-hydroxy-6-methoxy-6-oxohexa-2,4-dienoate <=> H+ + Methanol + CPD-185 (rxn21198; gapfilling)
H2O + 4-[2-(5-Carboxy-2-hydroxy-3-methoxyphenyl)-2-oxoethylidene]-2-hydroxy-2-pentenedioate => H+ + 5-Carboxyvanillic acid + 4-carboxy-2-hydroxypenta-2,4-dienoate (rxn21201; gapfilling)
NAD + (-)-(alphaS,betaR)-GGE <=> NADH + H+ + (-)-(betaR)-MPHPV (rxn21202; gapfilling)
NAD + (+)-(alphaR,betaS)-GGE <=> NADH + H+ + (+)-(betaS)-MPHPV (rxn21203; gapfilling)
NAD + (-)-(alphaR,betaR)-GGE <=> NADH + H+ + (-)-(betaR)-MPHPV (rxn21204; gapfilling)
NAD + (+)-(alphaS,betaS)-GGE <=> NADH + H+ + (+)-(betaS)-MPHPV (rxn21205; gapfilling)
NAD + 3-Methoxy-4-hydroxyphenylethyleneglycol <=> NADH + H+ + 3-Methoxy-4-hydroxyphenylglycolaldehyde (rxn21217; gapfilling)
H+ + archaetidylserine => CO2 + archaetidylethanolamine (rxn21234; gapfilling)
ATP + D-myo-Inositol 4,5-bisphosphate => ADP + H+ + Ins(1,4,5)P3 (rxn21251; gapfilling)
H2O + Myo-inositol-monophosphates <=> Phosphate + L-Inositol (rxn21252; gapfilling)
H2O + L-myo-Inositol 5-phosphate <=> Phosphate + L-Inositol (rxn21253; gapfilling)
H2O + 1D-myo-inositol (6)-monophosphate <=> Phosphate + L-Inositol (rxn21254; gapfilling)
H2O + Inositol 1,3,4-trisphosphate <=> Phosphate + Inositol 1,3-bisphosphate (rxn21261; gapfilling)
CoA + VC0771-MONOMER <=> Adenosine 3-5-bisphosphate + CPLX-7944 (rxn21293; gapfilling)
O2 + H+ + Cadaverine => H2O + 1-amino-5-hydroxyaminopentane (rxn21294; gapfilling)
4 H+ + 5 Malonyl-CoA => H2O + 5 CoA + 5 CO2 + 5,7-dihydroxy-2-methylchromone (rxn21299; gapfilling)
dimethyl diselenide => Selenocysteine (rxn21338; gapfilling)
H2O + O2 + Nitroalkanes <=> H2O2 + H+ + Nitrite + Aldehydes-Or-Ketones (rxn21341; gapfilling)
1-4-Dihydroxy-2-naphthoate + TRANS-POLYISOPRENYL-PP <=> CO2 + PPi + Demethylmenaquinols (rxn21342; gapfilling)
H+ + all-trans-Hexaprenyl diphosphate + 1-4-Dihydroxy-2-naphthoate => CO2 + PPi + DMKH2-6 (rxn21344; gapfilling)
H2O + DNA-with-mismatch <=> Uracil + DNA-containing-abasic-Sites (rxn21350; gapfilling)
H2O + DNA-with-mismatch <=> Thymine + DNA-containing-abasic-Sites (rxn21351; gapfilling)
(5R)-5,6-dihydro-5-(thymidin-7-yl)thymidine (in DNA) <=> thymidylyl-(3'-5')-thymidylate (in DNA) (rxn21352; gapfilling)
H2O + NADP + 3,4-dehydroadipyl-CoA semialdehyde <=> NADPH + 2 H+ + 3,4-Didehydroadipyl-CoA (rxn21354; gapfilling)
2 H2O + 2,3-Dihydro-2,3-dihydroxybenzoyl-CoA <=> Formate + H+ + 3,4-dehydroadipyl-CoA semialdehyde (rxn21355; gapfilling)
O2 + Melatonin + Reduced-Flavoproteins <=> H2O + H+ + 6-Hydroxymelatonin + Oxidized-Flavoproteins (rxn21357; gapfilling)
O2 + Melatonin + Reduced-Flavoproteins <=> H2O + Formaldehyde + H+ + N-Acetylserotonin + Oxidized-Flavoproteins (rxn21358; gapfilling)
Se-Methylselenocysteine <=> dimethyl diselenide (rxn21363; gapfilling)
H2O + Melatonin => Acetate + 5-MeOT (rxn21367; gapfilling)
H2O2 + Melatonin => 2 H+ + Formyl-N-acetyl-5-methoxykynurenamine (rxn21372; gapfilling)
UDP + 1-6-Galactofuran => UDP-D-galacto-1,4-furanose + 1-5-Galactofuran (rxn21376; gapfilling)
H2O2 + phenoxy radical VIII => H2O + H+ + phenoxy radical VI (rxn21390; gapfilling)
H2O + Hispidol => phenoxy radical VIII (rxn21391; gapfilling)
nu-Carrageenan <=> 2 Sulfate + 2 H+ + iota-Carrageenan (rxn21398; gapfilling)
O2 + mu-Carrageenan <=> 2 Sulfate + 2 H+ + kappa-Carrageenan (rxn21399; gapfilling)
NAD + D-arabitol 5-phosphate <=> NADH + H+ + D-Ribulose5-phosphate (rxn21404; gapfilling)
1-6-alpha-D-glucan <=> Cycloisomaltooligosaccharides (rxn21405; gapfilling)
Protein-with-sequence-TSAVLQSGFRK-NH2 <=> Protein-with-sequence-SGFRK-NH2 + Protein-with-sequence-TSAVLQ (rxn21428; gapfilling)
RNA-DNA-hybrids <=> DNA-Holder + RNA-Holder (rxn21432; gapfilling)
Protein-with-sequence-SGVTFQGKFKK <=> Protein-with-sequence-GKFKK + Protein-with-sequence-SGVFTQ (rxn21433; gapfilling)
SQNYPIVQ-Cleavage-Sites <=> Mature-P17-Matrix + P24-Capsid-Proteins (rxn21434; gapfilling)
CPD-12106 + Protein-with-LPXTG-motif <=> Glycine + CPD-12107 (rxn21435; gapfilling)
D-Galacturonate 1-phosphate => UDPgalacturonate (rxn21436; gapfilling)
CPD-12106 + Protein-with-NXTN-motif <=> Glycine + CPD-12109 (rxn21437; gapfilling)
H2O + D-Galacturonate 1-phosphate <=> Phosphate + D-Galacturonate (rxn21438; gapfilling)
cis-enol-3-oxomelilotoyl-CoA => CoA + 4-coumarinol (rxn21459; gapfilling)
PqqA-Proteins <=> 2 H+ + PqqA-Proteins-with-linked-Glu-Tyr (rxn21461; gapfilling)
2-amino-4-[3-(2-amino-2-carboxylatoethyl)-6-oxocyclohexa-1,4-dien-1-yl]pentanedioate => 2-amino-4-[5-(2-amino-2-carboxylatoethyl)-2-hydroxyphenyl]pentanedioate (rxn21463; gapfilling)
2-amino-4-[3-(2-amino-2-carboxylatoethyl)-6-oxocyclohexa-1,4-dien-1-yl]pentanedioate => H2O + H+ + 6-(2-amino-2-carboxylatoethyl)-1,2,3,4-tetrahydroquinoline-2,4-dicarboxylate (rxn21464; gapfilling)
D-Proline + Acceptor <=> H+ + 1-Pyrroline-2-carboxylate + Donor-H2 (rxn21469; gapfilling)
NADH + 2 Ferrihemoglobins <=> NAD + 2 Ferrohemoglobins (rxn21477; gapfilling)
Methanol + 26,27-dehydrozymosterol => 24-alkyl sterol 2 (rxn21491; gapfilling)
Methanol + 26,27-dehydrozymosterol => 24-alkyl sterol 3 (rxn21492; gapfilling)
H2O + Hydantoin <=> H+ + N-carbamoyl glycine (rxn21498; gapfilling)
NAD + 3-(4-hydroxyphenyl)-3-hydroxy-propanoyl-CoA <=> NADH + H+ + 3-(4-hydroxyphenyl)-3-keto-propanoyl-CoA (rxn21572; gapfilling)
(1E,6E)-1-(4-hydroxyphenyl)-7-phenylhepta-1,6-diene-3,5-dione + 2 Donor-H2 <=> H2O + 2 Acceptor + (4E,6E)-1-(4-hydroxyphenyl)-7-phenylhepta-4,6-dien-3-one (rxn21579; gapfilling)
3 S-Adenosyl-L-methionine + N1,N5,N10-Tricaffeoyl spermidine <=> 3 S-Adenosyl-homocysteine + 3 H+ + N1,N5,N10-Triferuloyl spermidine (rxn21586; gapfilling)
3-hydroxy-3-phenyl propionic acid <=> Acetate + Benzaldehyde (rxn21594; gapfilling)
H2O + Peptidoglycans <=> Acetate + Deacetylated-Peptidoglycan (rxn21611; gapfilling)
H2O2 + 2 N-(4-Guanidinobutyl)-4-hydroxycinnamide => 2 H2O + Hordatine A (rxn21613; gapfilling)
2 H2O + triglyceride estolide => 2 H+ + 2 ddca + lesquerella oil (rxn21620; gapfilling)
H2O + 3 Oleate => CO2 + H+ + estolide (rxn21624; gapfilling)
Xylitol + NAD-P-OR-NOP <=> H+ + D-Xylose + NADH-P-OR-NOP (rxn21627; gapfilling)
NADPH + H+ + 10-Hydroxydecanoate => H2O + NADP + Decanoate (rxn21637; gapfilling)
CMP-KDO + kdo2-lipid iva => CMP + H+ + alpha-Kdo-(2->4)-alpha-Kdo-(2->4)-alpha-Kdo-(2->6)-lipid IVA (rxn21638; gapfilling)
H2O + GlcNAc-(1->4)-MurNAc(oyl-L-Ala-gamma-D-iGln-L-Lys-D-Ala-D-Ala)-diphosphoundecaprenol => NH3 + GlcNAc-(1->4)-MurNAc(oyl-L-Ala-gamma-D-Glu-L-Lys-D-Ala-D-Ala)-diphosphoundecaprenol (rxn21650; gapfilling)
H2O + N-acetylmuramoyl-L-alanyl-D-isoglutaminyl-N-(beta-D-asparaginyl)-L-lysyl-D-alanine-diphosphoundecaprenyl-N-acetylglucosamine => NH3 + N-acetylmuramoyl-L-alanyl-D-isoglutaminyl-N-(beta-D-asparatyl)-L-lysyl-D-alanine-diphosphoundecaprenyl-N-acetylglucosamine (rxn21654; gapfilling)
H2O + GlcNAc-(1->4)-MurNAc(oyl-L-Ala-gamma-D-iGln-L-Lys-D-Ala)-diphosphoundecaprenol => NH3 + N-acetylmuramoyl-L-alanyl-D-glutamyl-L-lysyl-D-alanine-diphosphoundecaprenyl-N-acetylglucosamine (rxn21656; gapfilling)
2 N-acetylmuramoyl-L-alanyl-D-isoglutaminyl-N-(beta-D-asparaginyl)-L-lysyl-D-alanine-diphosphoundecaprenyl-N-acetylglucosamine <=> H+ + Bactoprenyl diphosphate + a peptidoglycan dimer (tetrapeptide) (rxn21659; gapfilling)
S-Adenosyl-L-methionine + eEF-2-Histidines <=> 2 H+ + 5-Methylthioadenosine + 2-(3-Carboxy-3-aminopropyl)-L-histidine (rxn21736; gapfilling)
H2O + 16alpha, 17-epoxy GA4 => 16, 17-dihydro-16alpha, 17-dihydroxy GA4 (rxn21774; gapfilling)
H2O + 16alpha, 17-epoxy GA12 => 16, 17-dihydro-16alpha, 17-dihydroxy GA12 (rxn21775; gapfilling)
H2O + 16alpha, 17-epoxy GA9 => 16, 17-dihydro-16alpha, 17-dihydroxy GA9 (rxn21776; gapfilling)
3 H2O + 2 H+ + Ergotamine => L-Alanine + L-Phenylalanine + L-Proline + Lysergic acid (rxn21781; gapfilling)
O2 + 2 H+ + DHI => 2 H2O + Indole-5,6-quinone (rxn21786; gapfilling)
O2 + 2 H+ + DHICA => 2 H2O + 5,6-Indolequinone-2-carboxylic acid (rxn21787; gapfilling)
H2O + NADP + (Z)-Phenylacetaldehyde oxime <=> NADPH + H+ + 2-phenylacetonitrile oxide (rxn21793; gapfilling)
H2O + NADP + (Z)-3-indoleacetaldoxime <=> NADPH + H+ + indole-3-acetonitrile oxide (rxn21795; gapfilling)
H2O + NADP + 4-Methylthiobutanaldoxime <=> NADPH + H+ + 4-methylthiobutanonitrile oxide (rxn21796; gapfilling)
H2O + NADP + 5-Methylthiopentanaldoxime <=> NADPH + H+ + 5-methylthiopentanonitrile oxide (rxn21798; gapfilling)
H2O + NADP + 6-Methylthiohexanaldoxime <=> NADPH + H+ + 6-methylthiohexanonitrile oxide (rxn21800; gapfilling)
H2O + NADP + 7-Methylthioheptanaldoxime <=> NADPH + H+ + 7-methylthioheptanonitrile oxide (rxn21802; gapfilling)
H2O + NADP + 8-Methylthiooctanaldoxime <=> NADPH + H+ + 8-methylthiooctanonitrile oxide (rxn21804; gapfilling)
H2O + NADP + 9-Methylthiononanaldoxime <=> NADPH + H+ + 9-methylthiononanonitrile oxide (rxn21806; gapfilling)
GSH + 2-phenylacetonitrile oxide <=> H2O + S-[(Z)-Phenylacetohydroximoyl]-L-glutathione (rxn21809; gapfilling)
GSH + indole-3-acetonitrile oxide <=> H2O + indole-3-acetohydroximoyl-glutathione (rxn21810; gapfilling)
GSH + 4-methylthiobutanonitrile oxide <=> H2O + 4-methylthiobutylhydroximoyl-glutathione (rxn21811; gapfilling)
GSH + 5-methylthiopentanonitrile oxide <=> H2O + 5-methylthiopentylhydroximoyl-glutathione (rxn21812; gapfilling)
GSH + 6-methylthiohexanonitrile oxide <=> H2O + 6-methylthiohexylhydroximoyl-glutathione (rxn21813; gapfilling)
GSH + 7-methylthioheptanonitrile oxide <=> H2O + 7-methylthioheptylhydroximoyl-glutathione (rxn21814; gapfilling)
GSH + 8-methylthiooctanonitrile oxide <=> H2O + 8-methylthiooctylhydroximoyl-glutathione (rxn21815; gapfilling)
GSH + 9-methylthiononanonitrile oxide <=> H2O + 9-methylthiononylhydroximoyl-glutathione (rxn21816; gapfilling)
Digalacturonate => D-Galacturonate + 5-keto-4-deoxyuronate (rxn21843; gapfilling)
H2O + trigalacturonate => D-Galacturonate + 4-(4-Deoxy-alpha-D-gluc-4-enuronosyl)-D-galacturonate (rxn21844; gapfilling)
NAD + Cholate <=> NADH + H+ + 3-dehydrocholate (rxn21854; gapfilling)
2 Melitose <=> Sucrose + mediose (rxn21871; gapfilling)
H+ + perchlorate + Donor-H2 <=> 2 H2O + Chlorite + Acceptor (rxn21889; gapfilling)
NADH + O2 + H+ + Diphenylamine => NAD + Catechol + Aniline (rxn21893; gapfilling)